nicotine degradation III (VPP pathway)

11 reactions in ModelSEED biochemistry, ordered through shared intermediates.

1. Maleate cis-trans-isomerase (rxn00803): Maleate <=> Fumarate. EC 5.2.1.1
2. maleamate amidohydrolase (rxn02523): NH3 + Maleate <=> H2O + Maleamate. EC 3.5.1.107
3. N-formylmaleamic acid amidohydrolase (rxn12748): H2O + N-Formyl maleamic acid <=> Formate + H+ + Maleamate. EC 3.5.1.106
4. nicotine dehydrogenase (rxn20276): H2O + Nicotine + Acceptor <=> (S)-6-Hydroxynicotine + Donor-H2. EC 1.5.99.4
5. unnamed reaction (rxn47220): O2 + (S)-6-Hydroxynicotine <=> H2O2 + H+ + 6-hydroxy-N-methylmyosmine
6. unnamed reaction (rxn43559): H2O + H+ + 6-hydroxy-N-methylmyosmine => 6-Hydroxypseudooxynicotine
7. unnamed reaction (rxn41818): H2O + O2 + 6-Hydroxypseudooxynicotine => H2O2 + Methanamine + 4-(6-hydroxy-pyridin-3-yl)-4-oxobutanal. EC 1.4.3.M1
8. unnamed reaction (rxn47655): H2O + NADP + 4-(6-hydroxy-pyridin-3-yl)-4-oxobutanal => NADPH + 2 H+ + 6-Hydroxy-3-succinoylpyridine. dG'0 -8.6 +/- 0.4 kcal/mol (eQuilibrator)
9. 6-hydroxy-3-succinoyl-pyridine 3-monooxygenase (rxn23367): NADH + O2 + 3 H+ + 6-Hydroxy-3-succinoylpyridine => H2O + NAD + 4-Oxobutanoate + 2,5-Dihydroxypyridine. EC 1.14.13.-
10. 2,5-dihydroxypyridine:oxygen 5,6-oxidoreductase (rxn12749): O2 + 2,5-Dihydroxypyridine => H+ + N-Formyl maleamic acid. EC 1.13.11.9
11. 4-(6-hydroxypyridin-3-yl)-4-oxobutanoate,NADH:oxygen oxidoreductase (3-hydroxylating, succinate semialdehyde releasing) (rxn39954): 2 NADH + O2 + 2 H+ + 6-Hydroxy-3-succinoylpyridine => H2O + 2 NAD + 4-Oxobutanoate + 2,5-Dihydroxypyridine. EC 1.14.13.163

Classes: Nicotine Degradation; Degradation/Utilization/Assimilation-Other; Degradation/Utilization/Assimilation